(2E,6E)-farnesyl diphosphate = beta-ylangene + diphosphate
Rhea reaction RHEA:69775

Left side:
- (2E,6E)-farnesyl diphosphate [2-trans,6-trans-farnesyl diphosphate(3−)]: CHEBI:175763; formula C15H25O7P2, charge -3; SMILES CC(C)=CCC/C(C)=C/CC/C(C)=C/COP(=O)([O-])OP(=O)([O-])[O-]
Right side:
- beta-ylangene [β-ylangene]: CHEBI:188453; formula C15H24, charge 0; SMILES C=C1CC[C@@H]2[C@@H]3C1[C@]2(C)CC[C@H]3C(C)C
- diphosphate [diphosphate(3−)]: CHEBI:33019; formula HO7P2, charge -3; SMILES O=P([O-])([O-])OP(=O)([O-])O
Reaction SMILES (left to right): CC(C)=CCC/C(C)=C/CC/C(C)=C/COP(=O)([O-])OP(=O)([O-])[O-]>>[H][C@]12CCC(=C)C3[C@]1(C)CC[C@@H](C(C)C)[C@@]32[H].O=P([O-])([O-])OP(=O)([O-])O
Status: approved, chemically balanced.
Cross-references: MetaCyc RXN-8602

Enzymes curated in Swiss-Prot (1 proteins, 1 organisms):
- Cananga odorata (Ylang-ylang tree) (Uvaria odorata): TPS2, Sesquiterpene synthase TPS2 (A0A7G5KLV1; physiological direction left-to-right; experimental; PMID:25956881)

Literature: PMID:25956881
